Organism: Homo sapiens
Source: CORUM
Cell line: HEK-293 cells
Purification: gst pull down
Reference: PMID 10993080

Subunits (2):
- BDKRB2 (bradykinin receptor B2): B2 bradykinin receptor
- AGTR1 (angiotensin II receptor type 1): Type-1 angiotensin II receptor

Complex: AGTR1-BDKRB2 complex
The vasopressor angiotensin II regulates vascular contractility and blood pressure through binding to type 1 angiotensin II receptors (AT1). Bradykinin, a vasodepressor, is a functional antagonist of angiotensin II. The two hormone systems are interconnected by the angiotensin-converting enzyme, which releases angiotensin II from its precursor and inactivates the vasodepressor bradykinin. The AT1 receptor and the bradykinin (B2) receptor also communicate directly with each other. They form stable heterodimers, causing increased activation of G alpha(q) and G alpha(i) proteins, the two major signalling proteins triggered by AT1. Furthermore, the endocytotic pathway of both receptors changed with heterodimerization (PMID: 10993080).
Functions: maintenance of blood vessel diameter homeostasis by renin-angiotensin; G protein-coupled receptor signaling pathway; regulation of blood pressure; angiotensin-activated signaling pathway
Disease: Increased complex formation between angiotensin II AT1 and bradykinin B2, two G protein-coupled receptors with opposing effects on blood vessel constriction, triggers symptoms of preeclampsia in pregnant mice. Aberrant heteromerization of AT1-B2 led to exaggerated calcium signaling and high vascular smooth muscle mechanosensitivity, which could explain the onset of preeclampsia symptoms at late-stage pregnancy as mechanical forces increase with fetal mass. AT1-B2 heteromerization was found to occur in human placental biopsies from pregnancies complicated by preeclampsia (PMID: 30503206). In preeclamptic hypertensive women, a significant increase in heterodimerization occurs between the AT1-receptor for the vasopressor angiotensin II and the B2-receptor for the vasodepressor bradykinin. The results suggest that AT1-B2 heterodimers contribute to angiotensin II hypersensitivity in preeclampsia ( PMID: 11533702).
Drugs: Expression of the AT1-B2 heterodimer increased the responsiveness to angiotensin II and conferred resistance in AT1-receptors to inactivation by reactive oxygen species raised in normotensive and preeclamptic pregnancies ( PMID: 11533702).
